Organism: Danio rerio
Source: miRTarBase
Content: experimentally tested microRNA to target interactions; genes are those of the organism named

Repressed targets with strong evidence (5):
- eva1ab (eva-1 homolog A, regulator of programmed cell death b): Luciferase reporter assay, Microarray, qRT-PCR; PMID 26265132
- si:ch211-51a6.2 (si:ch211-51a6.2): Luciferase reporter assay, Microarray, qRT-PCR; PMID 26265132
- layna (layilin a): Luciferase reporter assay, Microarray, qRT-PCR; PMID 26265132
- neff1 (neuronal intermediate filament family member 1): Luciferase reporter assay, Microarray, qRT-PCR; PMID 26265132
- nefmb (neurofilament medium chain b): Luciferase reporter assay, Microarray, qRT-PCR; PMID 26265132

microRNA: dre-miR-29b
